SLC35B3 (Homo sapiens): relations recorded in HumanCyc
These relations were computed from reaction records, so a cited paper may support only one of the underlying steps.

SLC35B3 catalyses a step that follows the step catalysed by PAPSS1 [PMID 8619989, 9576487, 9668121, 9771708, 12716889, 16492677]; PAPSS2 [PMID 8619989, 9576487, 9668121, 9771708, 12716889, 16492677].
SLC35B3 controls transport of the chemical 3'-phosphonato-5'-adenylyl sulfate(4-) [PMID 8619989, 12716889, 16492677].